Curated chemical-gene interactions, Comparative Toxicogenomics Database
Organism: Homo sapiens

The compound affects the activity of protein:
- TP53 (PMID 35435491)

Interactions in context:
- the compound inhibits the reaction [[6-fluorotestosterone co-treated with Norgestrel] binds to and results in increased activity of AR protein] (PMID 33049310)
- the compound binds to and results in increased activity of ESR1 protein (PMID 33049310)
- the compound binds to and results in increased activity of NR1I2 protein (PMID 33049310)
- the compound binds to and results in increased activity of PPARG protein (PMID 33049310)

Compound: 7-dimethylamino-4-methylcoumarin (MeSH C092582)
